MNXR137271: Microsomal beta-keto-reductase

Reaction: NADP(+) + 3-hydroxy-C16-CoA = 3-keto-C16-CoA + NADPH
Not balanced or not checked.
Compounds:
- NADP(+) (MNXM5; chebi:58349), C21H25N7O17P3, charge -3, SMILES NC(=O)C1=CC=C[N+]([C@@H]2O[C@H](COP(=O)([O-])OP(=O)([O-])OC[C@H]3O[C@@H](N4C=NC5=C4N=CN=C5N)[C@H](OP(=O)([O-])[O-])[C@@H]3O)[C@@H](O)[C@H]2O)=C1
- 3-hydroxy-C16-CoA (MNXM6805; seedM:cpd16770)
- 3-keto-C16-CoA (MNXM6820; seedM:cpd16782)
- NADPH (MNXM738702; chebi:57783), C21H26N7O17P3, charge -4, SMILES NC(=O)C1=CN([C@@H]2O[C@H](COP(=O)([O-])OP(=O)([O-])OC[C@H]3O[C@@H](N4C=NC5=C4N=CN=C5N)[C@H](OP(=O)([O-])[O-])[C@@H]3O)[C@@H](O)[C@H]2O)C=CC1

The same reaction in each source database:
- ModelSEED rxn13000 (Microsomal beta-keto-reductase; IFA38_2): NADPH + H+ + 3-keto-C16-CoA = NADP + 3-hydroxy-C16-CoA
